Category: Normal brain
Organism: Homo sapiens
Source: UniProt tissue, tissue

Members (5):
CHN2, CNR2, PIEZO1, RNF20, VCAN